Automatic matches of the figure's words to Homo sapiens gene names (unchecked): NGF, RAC1, PIKFYVE

Caption: Mechanistic pathway of methuosis-induced vacuolization. The numbered regions within the cell (1–4) represent the distinct stages in the methuosis process: (1) initiation of macropinocytosis: methuosis inducers activate pathways that trigger macropinocytosis, resulting in the formation of small vesicles (pinosomes) within the cytoplasm; (2) accumulation of pinosomes: cells progressively collect these pinosomes, accumulating them in the cytoplasm; (3) vesicle fusion: the pinosomes fuse to form larger vacuoles, marking an advanced stage of methuosis; (4) membrane rupture and cell death: large vacuoles continue to grow, eventually leading to membrane rupture and cell death. NGF—nerve growth factor; EKC—epimedokoreanin C; JB—jaspine B; METH—methamphetamine; TBM-2—tubeimoside 2; DMBP—methyl 2,4-dihydroxy-3-(3-methyl-2-butenyl)-6-phenethylbenzoate; mAbs—monoclonal antibodies; TrkA—tyrosine kinase receptor A; MKK4—mitogen-activated protein kinase kinase 4; CK2—casein kinase 2; HOPS—homotypic fusion and vacuole protein sorting complex
Paper: Methuosis, Alkaliptosis, and Oxeiptosis and Their Significance in Anticancer Therapy. Elżbieta Bartoszewska, et al. Cells. 2024 Dec;13(24). PMC11674267, F1
Pathway figure: Mechanistic pathway of methuosis-induced vacuolization
